Pentachlorophenol
Lumbriculus variegatus, Comparative Toxicogenomics Database, MeSH D010416

Pentachlorophenol results in increased expression of mRNA:
- CRYAB, CTSL, H3F3B, PPIB, SLC48A1, TMSB, YWHAB.L (PMID 23178640)

Pentachlorophenol results in decreased expression of mRNA:
- DDAH1, DOK5, ENDOU, PRSS1, SCD5, TPSB2 (PMID 23178640)
